Target: CCNDBP1
Organism: Homo sapiens
Identifier: O95273
Protein name: Cyclin-D1-binding protein 1

Regulation collected from pathway and interaction resources:
Binding partners, no direction known: AMPD2 [InnateDB, IntAct; PMID 25416956, 31515488]; CCND1 [HINT, HPRD; PMID 10801854, 22453338]; FAM161A [HuRI, IntAct; PMID 27107012, 32296183]; GRAP2 [HPRD, Lit-BM-17, SPIKE; PMID 10801854, 16189514]; MRPL15 [HuRI, IntAct; PMID 21516116, 25416956, 32296183]; MRPS9 [HPRD, SPIKE; PMID 16169070]; PIMREG [HINT, IntAct; PMID 26871637, 25416956]; PRPF31 [HuRI, IntAct; PMID 27107012, 32296183]; RPL28 [HuRI, IntAct; PMID 21516116, 25416956, 32296183]; RPLP0 [HINT, IntAct; PMID 17621266, 33961781, 25416956]; RRAD [IntAct, Lit-BM-17; PMID 20460530]; TFPT [HINT, IntAct; PMID 33961781, 27107012]; TRAPPC5 [HuRI, IntAct; PMID 25416956, 31515488, 32296183]; ZNF20 [HuRI, IntAct; PMID 25416956, 32296183]; ZNF334 [HPRD, HuRI, IntAct, SPIKE; PMID 16189514, 32296183]; ZNF417 [HuRI, IntAct; PMID 21516116, 32296183]; ZNF627 [HINT, IntAct; PMID 33961781, 25416956]; ZNF670 [HuRI, IntAct; PMID 25416956, 32296183]; ZNF707 [HuRI, IntAct; PMID 25416956, 31515488, 32296183]

Intercellular roles and location: extracellular, intracellular